iEC55989_1330: Membrane Lipid Metabolism
Organism: Escherichia coli 55989
52 reactions and 14 genes.

1. Acyl-CoA dehydrogenase (butanoyl-CoA), EC 1.3.99.3, 1.3.8.1, 1.3.99.-, 1.3.3.6, 1.3.8.7
   Butanoyl-CoA + FAD ⇌ Crotonoyl-CoA + FADH2  (cytosol)
   Genes: fadE
   Rhea 24006, 30733; KEGG R01175; MetaNetX MNXR95302

2. 3-hydroxyacyl-CoA dehydratase (3-hydroxybutanoyl-CoA), EC 4.2.1.150, 4.2.1.17, 4.2.1.55
   (S)-3-Hydroxybutanoyl-CoA ⇌ Crotonoyl-CoA + H2O  (cytosol)
   Genes: fadB or yfcX
   Rhea 26559, 26558; KEGG R03026; MetaNetX MNXR97883

3. Acyl-CoA dehydrogenase (hexanoyl-CoA), EC 1.3.99.3
   FAD + Hexanoyl-CoA (n-C6:0CoA) ⇌ FADH2 + Trans-Hex-2-enoyl-CoA  (cytosol)
   Genes: fadE
   MetaNetX MNXR95303

4. 3-hydroxyacyl-CoA dehydratase (3-hydroxyhexanoyl-CoA), EC 4.2.1.17, 4.2.1.74
   (S)-3-Hydroxyhexanoyl-CoA ⇌ H2O + Trans-Hex-2-enoyl-CoA  (cytosol)
   Genes: fadB or yfcX
   Rhea 30548, 30547; KEGG R04749; MetaNetX MNXR97886

5. Acyl-CoA dehydrogenase (tetradecanoyl-CoA), EC 1.3.99.3, 1.3.8.9, 1.3.99.-, 1.3.3.6, 1.3.8.8, 1.3.8.7
   FAD + Tetradecanoyl-CoA (n-C14:0CoA) ⇌ FADH2 + Trans-Tetradec-2-enoyl-CoA  (cytosol)
   Genes: fadE
   Rhea 28361, 28358; KEGG R03990; MetaNetX MNXR95300

6. 3-cis-2-trans-enoyl-CoA isomerase, EC 5.3.3.8
   Tetradecenoyl-CoA (n-C14:1CoA) ⇌ Trans-Tetradec-2-enoyl-CoA  (cytosol)
   Genes: fadB
   MetaNetX MNXR96940

7. 3-hydroxyacyl-CoA dehydratase (3-hydroxytetradecanoyl-CoA), EC 4.2.1.17, 4.2.1.74
   (S)-3-Hydroxytetradecanoyl-CoA ⇌ H2O + Trans-Tetradec-2-enoyl-CoA  (cytosol)
   Genes: fadB or yfcX
   Rhea 31173, 31171; KEGG R04740; MetaNetX MNXR97891

8. Acyl-CoA dehydrogenase (octanoyl-CoA), EC 1.3.99.3, 1.3.99.-, 1.3.3.6, 1.3.8.8, 1.3.8.7
   FAD + Octanoyl-CoA (n-C8:0CoA) ⇌ FADH2 + Trans-Oct-2-enoyl-CoA  (cytosol)
   Genes: fadE
   Rhea 48182, 30945; KEGG R03777; MetaNetX MNXR95304

9. 3-hydroxyacyl-CoA dehydratase (3-hydroxyoctanoyl-CoA), EC 4.2.1.17, 4.2.1.74
   (S)-3-Hydroxyoctanoyl-CoA ⇌ H2O + Trans-Oct-2-enoyl-CoA  (cytosol)
   Genes: fadB or yfcX
   Rhea 31202, 31200; KEGG R04746; MetaNetX MNXR97888

10. Acyl-CoA dehydrogenase (decanoyl-CoA), EC 1.3.99.3
   Decanoyl-CoA (n-C10:0CoA) + FAD ⇌ Trans-Dec-2-enoyl-CoA + FADH2  (cytosol)
   Genes: fadE
   MetaNetX MNXR95298

11. 3-hydroxyacyl-CoA dehydratase (3-hydroxydecanoyl-CoA), EC 4.2.1.17, 4.2.1.74
   (S)-3-Hydroxydecanoyl-CoA ⇌ Trans-Dec-2-enoyl-CoA + H2O  (cytosol)
   Genes: fadB or yfcX
   Rhea 31193, 31191; KEGG R04744; MetaNetX MNXR97889

12. Acyl-CoA dehydrogenase (dodecanoyl-CoA), EC 1.3.99.3, 1.3.99.-, 1.3.3.6, 1.3.8.8, 1.3.8.7
   Dodecanoyl-CoA (n-C12:0CoA) + FAD ⇌ Trans-Dodec-2-enoyl-CoA + FADH2  (cytosol)
   Genes: fadE
   Rhea 47298, 47296; KEGG R03857; MetaNetX MNXR95299

13. 3-hydroxyacyl-CoA dehydratase (3-hydroxydodecanoyl-CoA), EC 4.2.1.17, 4.2.1.74
   (S)-3-Hydroxydodecanoyl-CoA ⇌ Trans-Dodec-2-enoyl-CoA + H2O  (cytosol)
   Genes: fadB or yfcX
   Rhea 31078, 31075; KEGG R04170; MetaNetX MNXR97890

14. Acyl-CoA dehydrogenase (octadecanoyl-CoA)
   FAD + Stearoyl-CoA (n-C18:0CoA) ⇌ FADH2 + Trans-Octadec-2-enoyl-CoA  (cytosol)
   Genes: fadE
   Rhea 40846, 47240; MetaNetX MNXR95317

15. 3-cis-2-trans-enoyl-CoA isomerase, EC 5.3.3.8
   Octadecenoyl-CoA (n-C18:1CoA) ⇌ Trans-Octadec-2-enoyl-CoA  (cytosol)
   Genes: fadB
   MetaNetX MNXR96942

16. 3-hydroxyacyl-CoA dehydratase (3-hydroxyoctadecanoyl-CoA), EC 4.2.1.134, 4.2.1.17
   (S)-3-Hydroxyoctadecanoyl-CoA ⇌ H2O + Trans-Octadec-2-enoyl-CoA  (cytosol)
   Genes: fadB or yfcX
   MetaNetX MNXR97893

17. 3-cis-2-trans-enoyl-CoA isomerase, EC 5.3.3.8
   Hexadecenoyl-CoA (n-C16:1CoA) ⇌ Trans-Hexadec-2-enoyl-CoA  (cytosol)
   Genes: fadB
   MetaNetX MNXR96941

18. Acyl-CoA dehydrogenase (hexadecanoyl-CoA), EC 1.3.99.3, 1.3.8.9, 1.3.99.-, 1.3.3.6, 1.3.8.8, 1.3.8.7
   FAD + Palmitoyl-CoA (n-C16:0CoA) ⇌ FADH2 + Trans-Hexadec-2-enoyl-CoA  (cytosol)
   Genes: fadE
   Rhea 43449, 30748; KEGG R01279; MetaNetX MNXR95301

19. 3-hydroxyacyl-CoA dehydratase (3-hydroxyhexadecanoyl-CoA), EC 4.2.1.17, 4.2.1.74
   (S)-3-Hydroxyhexadecanoyl-CoA ⇌ H2O + Trans-Hexadec-2-enoyl-CoA  (cytosol)
   Genes: fadB or yfcX
   Rhea 31163, 31166; KEGG R04738; MetaNetX MNXR97892

20. 3-cis-2-trans-enoyl-CoA isomerase, EC 5.3.3.8
   Hexadecenoyl-CoA (n-C16:1CoA) → Trans-Hexadec-2-enoyl-CoA  (cytosol)
   Genes: fadB
   MetaNetX MNXR96941

21. 3-cis-2-trans-enoyl-CoA isomerase, EC 5.3.3.8
   Tetradecenoyl-CoA (n-C14:1CoA) → Trans-Tetradec-2-enoyl-CoA  (cytosol)
   Genes: fadB
   MetaNetX MNXR96940

22. 3-cis-2-trans-enoyl-CoA isomerase, EC 5.3.3.8
   Octadecenoyl-CoA (n-C18:1CoA) → Trans-Octadec-2-enoyl-CoA  (cytosol)
   Genes: fadB
   MetaNetX MNXR96942

23. Acetyl-CoA C-acetyltransferase, EC 2.3.1.9
   2 Acetyl-CoA ⇌ Acetoacetyl-CoA + CoA  (cytosol)
   Genes: yfcY or fadA
   Rhea 21038, 21037; KEGG R00238; MetaNetX MNXR95194

24. 3-hydroxyacyl-CoA dehydrogenase (acetoacetyl-CoA), EC 1.1.1.35
   Acetoacetyl-CoA + H+ + NADH ⇌ (S)-3-Hydroxybutanoyl-CoA + NAD+  (cytosol)
   Genes: fadB or yfcX
   Rhea 30801, 30802; KEGG R01975; MetaNetX MNXR100541

25. 3-hydroxyacyl-CoA dehydrogenase (acetoacetyl-CoA), EC 1.1.1.35
   (S)-3-Hydroxybutanoyl-CoA + NAD+ → Acetoacetyl-CoA + H+ + NADH  (cytosol)
   Genes: fadB or yfcX
   Rhea 30801, 30802; KEGG R01975; MetaNetX MNXR100541

26. Acetyl-CoA C-acyltransferase (butanoyl-CoA) (r), EC 2.3.1.9, 2.3.1.16
   Acetyl-CoA + Butanoyl-CoA ⇌ 3-Oxohexanoyl-CoA + CoA  (cytosol)
   Genes: yfcY or fadA
   Rhea 31114, 31113; KEGG R01177; MetaNetX MNXR95196

27. 3-hydroxyacyl-CoA dehydrogenase (3-oxohexanoyl-CoA), EC 1.1.1.35, 1.1.1.211
   3-Oxohexanoyl-CoA + H+ + NADH ⇌ (S)-3-Hydroxyhexanoyl-CoA + NAD+  (cytosol)
   Genes: fadB or yfcX
   Rhea 31145, 31144; KEGG R04748; MetaNetX MNXR100543

28. 3-hydroxyacyl-CoA dehydrogenase (3-oxohexanoyl-CoA), EC 1.1.1.35, 1.1.1.211
   (S)-3-Hydroxyhexanoyl-CoA + NAD+ → 3-Oxohexanoyl-CoA + H+ + NADH  (cytosol)
   Genes: fadB or yfcX
   Rhea 31145, 31144; KEGG R04748; MetaNetX MNXR100543

29. Acetyl-CoA C-acyltransferase (hexanoyl-CoA) (r), EC 2.3.1.9
   Acetyl-CoA + Hexanoyl-CoA (n-C6:0CoA) ⇌ 3-Oxooctanoyl-CoA + CoA  (cytosol)
   Genes: yfcY or fadA
   MetaNetX MNXR95197

30. 3-hydroxyacyl-CoA dehydrogenase (3-oxooctanoyl-CoA), EC 1.1.1.35, 1.1.1.211
   3-Oxooctanoyl-CoA + H+ + NADH ⇌ (S)-3-Hydroxyoctanoyl-CoA + NAD+  (cytosol)
   Genes: fadB or yfcX
   Rhea 31196, 31198; KEGG R04745; MetaNetX MNXR100544

31. 3-hydroxyacyl-CoA dehydrogenase (3-oxooctanoyl-CoA), EC 1.1.1.35, 1.1.1.211
   (S)-3-Hydroxyoctanoyl-CoA + NAD+ → 3-Oxooctanoyl-CoA + H+ + NADH  (cytosol)
   Genes: yfcX or fadB
   Rhea 31196, 31198; KEGG R04745; MetaNetX MNXR100544

32. Acetyl-CoA C-acyltransferase (octanoyl-CoA) (r), EC 2.3.1.9, 2.3.1.16
   Acetyl-CoA + Octanoyl-CoA (n-C8:0CoA) ⇌ 3-Oxodecanoyl-CoA + CoA  (cytosol)
   Genes: yfcY or fadA
   Rhea 31087, 31089; KEGG R03778; MetaNetX MNXR95198

33. 3-hydroxyacyl-CoA dehydrogenase (3-oxodecanoyl-CoA), EC 1.1.1.35, 1.1.1.211
   3-Oxodecanoyl-CoA + H+ + NADH ⇌ (S)-3-Hydroxydecanoyl-CoA + NAD+  (cytosol)
   Genes: fadB or yfcX
   Rhea 31190, 31187; KEGG R04743; MetaNetX MNXR100545

34. 3-hydroxyacyl-CoA dehydrogenase (3-oxodecanoyl-CoA), EC 1.1.1.35, 1.1.1.211
   (S)-3-Hydroxydecanoyl-CoA + NAD+ → 3-Oxodecanoyl-CoA + H+ + NADH  (cytosol)
   Genes: fadB or yfcX
   Rhea 31190, 31187; KEGG R04743; MetaNetX MNXR100545

35. Acetyl-CoA C-acyltransferase (decanoyl-CoA) (r), EC 2.3.1.9
   Acetyl-CoA + Decanoyl-CoA (n-C10:0CoA) ⇌ 3-Oxododecanoyl-CoA + CoA  (cytosol)
   Genes: yfcY or fadA
   MetaNetX MNXR95199

36. 3-hydroxyacyl-CoA dehydrogenase (3-oxododecanoyl-CoA), EC 1.1.1.35, 1.1.1.211
   3-Oxododecanoyl-CoA + H+ + NADH ⇌ (S)-3-Hydroxydodecanoyl-CoA + NAD+  (cytosol)
   Genes: fadB or yfcX
   Rhea 31182, 31181; KEGG R04741; MetaNetX MNXR100546

37. 3-hydroxyacyl-CoA dehydrogenase (3-oxododecanoyl-CoA), EC 1.1.1.35, 1.1.1.211
   (S)-3-Hydroxydodecanoyl-CoA + NAD+ → 3-Oxododecanoyl-CoA + H+ + NADH  (cytosol)
   Genes: fadB or yfcX
   Rhea 31182, 31181; KEGG R04741; MetaNetX MNXR100546

38. Acetyl-CoA C-acyltransferase (dodecanoyl-CoA) (r), EC 2.3.1.9, 2.3.1.16
   Acetyl-CoA + Dodecanoyl-CoA (n-C12:0CoA) ⇌ 3-Oxotetradecanoyl-CoA + CoA  (cytosol)
   Genes: yfcY or fadA
   Rhea 31093, 31094; KEGG R03858; MetaNetX MNXR95201

39. 3-hydroxyacyl-CoA dehydrogenase (3-oxotetradecanoyl-CoA), EC 1.1.1.35, 1.1.1.211
   3-Oxotetradecanoyl-CoA + H+ + NADH ⇌ (S)-3-Hydroxytetradecanoyl-CoA + NAD+  (cytosol)
   Genes: fadB or yfcX
   Rhea 31169, 31167; KEGG R04739; MetaNetX MNXR100547

40. 3-hydroxyacyl-CoA dehydrogenase (3-oxotetradecanoyl-CoA), EC 1.1.1.35, 1.1.1.211
   (S)-3-Hydroxytetradecanoyl-CoA + NAD+ → 3-Oxotetradecanoyl-CoA + H+ + NADH  (cytosol)
   Genes: fadB or yfcX
   Rhea 31169, 31167; KEGG R04739; MetaNetX MNXR100547

41. Acetyl-CoA C-acyltransferase (tetradecanoyl-CoA) (r), EC 2.3.1.9, 2.3.1.16, 2.3.1.155
   Acetyl-CoA + Tetradecanoyl-CoA (n-C14:0CoA) ⇌ 3-Oxohexadecanoyl-CoA + CoA  (cytosol)
   Genes: yfcY or fadA
   Rhea 18163, 18164; KEGG R03991; MetaNetX MNXR95203

42. 3-hydroxyacyl-CoA dehydrogenase (3-oxohexadecanoyl-CoA), EC 1.1.1.35, 1.1.1.211
   3-Oxohexadecanoyl-CoA + H+ + NADH ⇌ (S)-3-Hydroxyhexadecanoyl-CoA + NAD+  (cytosol)
   Genes: fadB or yfcX
   Rhea 31161, 31160; KEGG R04737; MetaNetX MNXR100548

43. 3-hydroxyacyl-CoA dehydrogenase (3-oxohexadecanoyl-CoA), EC 1.1.1.35, 1.1.1.211
   (S)-3-Hydroxyhexadecanoyl-CoA + NAD+ → 3-Oxohexadecanoyl-CoA + H+ + NADH  (cytosol)
   Genes: fadB or yfcX
   Rhea 31161, 31160; KEGG R04737; MetaNetX MNXR100548

44. Acetyl-CoA acyltransferase (hexadecanoyl-CoA), (r)
   3-Oxooctadecanoyl-CoA + CoA ⇌ Acetyl-CoA + Palmitoyl-CoA (n-C16:0CoA)  (cytosol)
   Genes: yfcY or fadA
   Rhea 35282, 35280; MetaNetX MNXR95204

45. Acetyl-CoA carboxylase, EC 6.4.1.2
   Acetyl-CoA + ATP + Bicarbonate → ADP + H+ + Malonyl CoA + Phosphate  (cytosol)
   Genes: accA and accD and accB and accC
   Rhea 11308, 11311; KEGG R00742; MetaNetX MNXR95219

46. Malonyl-CoA-ACP transacylase, EC 2.3.1.85, 2.3.1.86, 2.3.1.0, 2.3.1.39, 2.3.1.-
   Acyl carrier protein + Malonyl CoA ⇌ CoA + Malonyl-[acyl-carrier protein]  (cytosol)
   Genes: acpP and fabD
   KEGG R01626; MetaNetX MNXR101421

47. Beta-ketoacyl-ACP synthase, EC 2.3.1.180, 2.3.1.85, 2.3.1.86, 2.3.1.179, 2.3.1.-, 2.3.1.41
   Acetyl-ACP + H+ + Malonyl-[acyl-carrier protein] → Acyl carrier protein + Acetoacetyl-ACP + CO2  (cytosol)
   Genes: fabB or fabF
   KEGG R04355; MetaNetX MNXR100912

48. Acetyl-CoA ACP transacylase, EC 2.3.1.180, 2.3.1.85, 2.3.1.86, 2.3.1.179, 2.3.1.-, 2.3.1.38, 2.3.1.41
   Acyl carrier protein + Acetyl-CoA ⇌ Acetyl-ACP + CoA  (cytosol)
   Genes: acpP and fabH
   KEGG R01624; MetaNetX MNXR95376

49. Beta-ketoacyl-ACP synthase (2), EC 2.3.1.180
   Acetyl-CoA + H+ + Malonyl-[acyl-carrier protein] → Acetoacetyl-ACP + CO2 + CoA  (cytosol)
   Genes: fabH
   KEGG R10707; MetaNetX MNXR100913

50. Malonyl-ACP decarboxylase, EC 4.1.1.87
   H+ + Malonyl-[acyl-carrier protein] → Acetyl-ACP + CO2  (cytosol)
   Genes: fabB
   KEGG R09482; MetaNetX MNXR101327

51. 3-hydroxyacyl-CoA dehydrogenase (3-oxooctadecanoyl-CoA), peroxisomal, EC 1.1.1.35
   3-Oxooctadecanoyl-CoA + H+ + NADH ⇌ (S)-3-Hydroxyoctadecanoyl-CoA + NAD+  (cytosol)
   Genes: fadB or yfcX
   MetaNetX MNXR100549

52. 3-hydroxyacyl-CoA dehydrogenase (3-oxooctadecanoyl-CoA), EC 1.1.1.35
   (S)-3-Hydroxyoctadecanoyl-CoA + NAD+ → 3-Oxooctadecanoyl-CoA + H+ + NADH  (cytosol)
   Genes: fadB or yfcX
   MetaNetX MNXR100549